Pathway figure: Autophagy mechanism
Paper: Role of autophagy in the pathogenesis of inflammatory bowel disease. Tomoya Iida, et al. World J Gastroenterol. 2017 Mar 21;23(11):1944-1953. PMC5360635, F1
Possible Homo sapiens genes, matched automatically to the figure's text: ATG4B, ATG3, ATG7, ATG12, ATG16L1, ATG5

Caption: Autophagy mechanism. The autophagy pathway. During this process, the endoplasmic reticulum or other membranous cellular structures respond to stimuli by generating a double-membrane structure called a phagophore. On this phagophore, ATG16L1 forms a complex with an ATG5-ATG12 conjugate, which multimerizes and then lipidates LC3 (LC3-II). Simultaneously, the phagophore elongates to envelop the cytoplasm or organelle to be degraded, forming an autophagosome, a unique double-membrane organelle. The outer membrane of the autophagosome then fuses with a lysosome to form an autolysosome, and the inner membrane degrades and absorbs its contents.
